MNXR200327: reaction in the MetaNetX namespace

Reaction: aldehydo-D-glucose (MNXM1364062) + L-glutamate (MNXM741173) = N-(1-deoxy-D-fructos-1-yl)-L-glutamate (MNXM1559894) + H2O (WATER)
Mass and charge balanced.

The same reaction in each source database:
- MetaCyc RXN-23846: aldehydo-D-glucose + L-glutamate => N-(1-deoxy-D-fructos-1-yl)-L-glutamate + H2O
